# tyramine---L-glutamate ligase
EC 6.3.4.24
Class: Ligases > Forming carbon-nitrogen bonds > Other carbon-nitrogen ligases
Systematic name: tyramine:L-glutamate gamma-ligase (ADP-forming)
Also called: mfnD (gene name)

Reaction:
* ATP + tyramine + L-glutamate = ADP + phosphate + gamma-glutamyltyramine

Reactions in KEGG:
* ATP + Tyramine + L-Glutamate <=> ADP + Orthophosphate + gamma-Glutamyltyramine (R10902)

Substrates:
* ATP; tyramine; L-glutamate

Products:
* ADP; phosphate; gamma-glutamyltyramine

Pathways:
* Methane metabolism (map00680)
* Metabolic pathways (map01100)

Comment:
* The enzyme, which has been characterized from the archaea Methanocaldococcus fervens, participates in the biosynthesis of the cofactor methanofuran. Requires a divalent cation for activity, with Mn2+ giving the highest activity, followed by Mg2+, Co2+, Zn2+, and Fe2+.

Orthologs:
* tyramine---L-glutamate ligase (mfnD, K06914)

History:
* EC 6.3.4.24 created 2014

References:
* Wang Y et al. Identification and characterization of a tyramine-glutamate ligase (MfnD) involved in methanofuran biosynthesis. Biochemistry 53:6220-30 (2014) PMID:25211225
